Recon3D flux-consistent model: Androgen and estrogen synthesis and metabolism
Organism: Homo sapiens
26 reactions and 46 genes.

1. Quinine 3-Monooxygenase (RE1587C), EC 1.14.13.67
   Oxygen + H+ + NADPH + Estrone -> H2O + NADP+ + 2-Hydroxyestrone  (cytosol)
   Evidence: PMID 1449532, 9380738

2. Catechol O-Methyltransferase (RE1630C), EC 2.1.1.6
   S-Adenosyl-L-Methionine + 2-Hydroxyestrone <-> H+ + S-Adenosyl-L-Homocysteine + 2-Methoxyestrone  (cytosol)
   Evidence: PMID 11559542, 9380738

3. Catechol O-Methyltransferase (RE2386C), EC 2.1.1.6
   S-Adenosyl-L-Methionine + 2-Hydroxyestradiol <-> H+ + S-Adenosyl-L-Homocysteine + 2-Methoxyestradiol-17Beta  (cytosol)
   Evidence: PMID 11559542

4. Quinine 3-Monooxygenase (RE1632C), EC 1.14.13.67
   Oxygen + H+ + NADPH + Estradiol -> H2O + NADP+ + 4-Hydroxyestradiol  (cytosol)
   Evidence: PMID 1449532, 9380738

5. Peroxidase (HMR_2088), EC 1.11.1.7, 1.11.1.8, 1.11.2.2
   2 H2O + 17Beta-Estradiol-3,4-Semiquinone <-> Hydrogen Peroxide + 4-Hydroxyestradiol  (cytosol)
   Genes: MPO or TPO or PRDX6 or LPO or EPX

6. Unspecific Monooxygenase (RE2235C), EC 1.14.14.1
   Oxygen + H+ + NADPH + Estrone -> H2O + NADP+ + 16Alpha-Hydroxyestrone  (cytosol)
   Evidence: PMID 10337002, 12038704

7. Unspecific Monooxygenase (RE2235R), EC 1.14.14.1
   Oxygen + H+ + NADPH + Estrone -> H2O + NADP+ + 16Alpha-Hydroxyestrone  (endoplasmic reticulum)
   Genes: CYP1A1 or CYP1A2 or CYP2E1 or CYP3A4 or CYP2C8 or CYP2D6 or CYP2A6 or CYP19A1 or CYP2C9 or CYP4B1 or CYP2B6 or CYP3A5 or CYP2A7 or CYP3A7 or CYP2F1 or CYP2C18 or CYP2J2 or CYP4F8 or CYP1B1 or CYP2A13 or CYP4Z1 or CYP4X1 or CYP2S1 or CYP3A43 or CYP4F11 or CYP4F12
   Evidence: PMID 10337002, 12038704

8. Unspecific Monooxygenase (RE3013C), EC 1.14.14.1
   Oxygen + H+ + NADPH + Estradiol -> H2O + NADP+ + 2-Hydroxyestradiol  (cytosol)
   Evidence: PMID 9380738

9. 3Alpha-Hydroxysteroid 3-Dehydrogenase (Si-Specific) (RE3108C), EC 1.1.1.50
   NADP+ + 5Alpha-Androstane-3Alpha,17Beta-Diol <-> H+ + NADPH + 17Beta-Hydroxy-5Alpha-Androstan-3-One  (cytosol)
   Evidence: PMID 10487690, 11134149

10. Steryl-Sulfatase (RE3218C), EC 3.1.6.2
   H+ + 17Beta-Hydroxy-5Alpha-Androstan-3-One + Sulfate <-> H2O + 5Alpha-Dihydrotestosterone Sulfate  (cytosol)
   Genes: STS
   Evidence: PMID 11886493
   Note: IT - fixed proton

11. Steroid 17Alpha-Monooxygenase (HMR_1944), EC 1.14.99.9
   Oxygen + H+ + NADPH + Pregnenolone -> H2O + NADP+ + 17Alpha-Hydroxypregnenolone  (cytosol)
   Genes: CYP17A1
   Evidence: PMID 10406467

12. 17Alpha-Hydroxypregnenolone Acetaldehyde-Lyase (HMR_1958), EC 4.1.2.30
   Oxygen + 2 H+ + 2 NADPH + 17Alpha-Hydroxypregnenolone -> 2 H2O + 2 NADP+ + Acetaldehyde + 3Beta-Hydroxyandrost-5-En-17-One  (cytosol)
   Genes: CYP17A1
   Evidence: PMID 10406467, 9536209

13. 3Beta-Hydroxy-Delta5-Steroid Dehydrogenase (HMR_1967), EC 1.1.1.145
   NAD+ + 3Beta-Hydroxyandrost-5-En-17-One -> H+ + NADH + Androst-5-Ene-3,17-Dione  (cytosol)
   Genes: HSD3B1 or HSD3B2

14. Steroid Delta-Isomerase (HMR_1970), EC 5.3.3.1
   H+ + NAD+ + Androst-5-Ene-3,17-Dione -> NADH + Androst-4-Ene-3,17-Dione  (cytosol)
   Genes: HSD3B1 or HSD3B2
   Evidence: PMID 2243100, 9536209

15. Delta4-3-Oxosteroid 5Beta-Reductase (HMR_2014), EC 1.3.1.3, 1.3.99.6
   H+ + NADPH + Androst-4-Ene-3,17-Dione <-> NADP+ + 5Alpha-Androstane-3,17-Dione  (cytosol)
   Genes: AKR1D1

16. 3 (Or 17)Alpha-Hydroxysteroid Dehydrogenase (HMR_2016), EC 1.1.1.209, 1.1.1.213, 1.1.1.50
   H+ + NADH + 5Alpha-Androstane-3,17-Dione -> NAD+ + Androsterone  (cytosol)
   Genes: AKR1C2 or AKR1C1 or AKR1C3 or AKR1C4

17. Steryl-Sulfatase (RE3220C), EC 3.1.6.2
   H+ + Androsterone + Sulfate <-> H2O + Androsterone Sulfate  (cytosol)
   Genes: STS
   Evidence: PMID 2969800
   Note: IT - fixed proton

18. 3 (Or 17)Alpha-Hydroxysteroid Dehydrogenase (HMR_2018), EC 1.1.1.209, 1.1.1.213, 1.1.1.50
   H+ + NADPH + 5Alpha-Androstane-3,17-Dione -> NADP+ + Androsterone  (cytosol)
   Genes: AKR1C2 or AKR1C1 or AKR1C3 or AKR1C4

19. Alcohol Sulfotransferase (HMR_1962), EC 2.8.2.2
   3'-Phosphoadenylyl Sulfate + 17Alpha-Hydroxypregnenolone -> H+ + Adenosine 3,5-Bismonophosphate + 17Alpha-Hydroxypregnenolone Sulfate  (cytosol)
   Genes: SULT2B1
   Evidence: PMID 1606923, 10049998

20. 3Beta-Hydroxy-Delta5-Steroid Dehydrogenase (HMR_1982), EC 1.1.1.145
   NAD+ + 17Alpha-Hydroxypregnenolone -> H+ + NADH + Pregn-5-Ene-3,20-Dione-17-Ol  (cytosol)
   Genes: HSD3B1 or HSD3B2
   Evidence: PMID 2243100, 2770297, 1944309, 12832414

21. Steroid Delta-Isomerase (HMR_1983), EC 5.3.3.1
   Pregn-5-Ene-3,20-Dione-17-Ol -> 17Alpha-Hydroxyprogesterone  (cytosol)
   Genes: HSD3B1 or HSD3B2
   Evidence: PMID 2243100

22. 3Beta-Hydroxy-Delta5-Steroid Dehydrogenase (HMR_1968), EC 1.1.1.145
   NAD+ + 3Beta-Hydroxyandrost-5-En-17-One -> H+ + NADH + Androst-5-Ene-3,17-Dione  (endoplasmic reticulum)
   Genes: HSD3B1 or HSD3B2

23. Steroid Delta-Isomerase (HMR_1971), EC 5.3.3.1
   H+ + NAD+ + Androst-5-Ene-3,17-Dione -> NADH + Androst-4-Ene-3,17-Dione  (endoplasmic reticulum)
   Genes: HSD3B1 or HSD3B2
   Evidence: PMID 2243100, 9536209

24. 3-Oxo-5Alpha-Steroid 4-Dehydrogenase (NADP+) (HMR_1976), EC 1.3.1.22
   H+ + NADPH + Testosterone -> NADP+ + 17Beta-Hydroxy-5Alpha-Androstan-3-One  (cytosol)
   Genes: SRD5A2 or SRD5A3 or SRD5A1
   Evidence: PMID 2339109, 1944596, 9208814, 17986282, 9536209

25. Unspecific Monooxygenase (HMR_2029), EC 1.14.14.1
   Oxygen + 2 H+ + Testosterone -> H2O + W Hydroxy Testosterone  (cytosol)
   Genes: CYP3A43 or CYP2D6 or CYP3A5 or CYP2C18 or CYP2E1 or CYP2J2 or CYP19A1 or CYP1B1 or CYP2C9 or CYP2C8 or CYP1A1 or CYP1A2 or CYP4B1 or CYP2U1 or CYP3A4 or CYP3A7 or CYP2C19 or CYP2S1 or CYP4F11 or CYP4Z1 or CYP4F12 or CYP4X1 or CYP4F8 or CYP2B6 or CYP2F1 or CYP2A13 or CYP2A7 or CYP2A6

26. Peroxidase (HMR_2089), EC 1.11.1.7, 1.11.1.8, 1.11.2.2
   2 H2O + 17Beta-Estradiol-3,4-Semiquinone <-> Hydrogen Peroxide + 4-Hydroxyestradiol  (lysosome)
   Genes: MPO or TPO or PRDX6 or LPO or EPX